Possible Homo sapiens genes, matched automatically to the figure's text: IPMK, ITPK1, ISYNA1

Caption: Schematic of the proposed pathway of IPs synthesis. The lipid pathway of IPs synthesis (green), foresees the synthesis of IP3 by PLC as the starting point for the generation of the whole spectrum of IPs. Our data indicate that the soluble route (red) starts from the conversion of G6P to IP1 by ISYNA1, and continues with ITPK1 converting IP1 to higher phosphorylated species. The existence of an inositol kinase, described in plants, amoebae, and archaea, remains to be demonstrated in mammals.
Paper: ITPK1 mediates the lipid-independent synthesis of inositol phosphates controlled by metabolism. Yann Desfougères, et al. Proc Natl Acad Sci U S A. 2019 Dec 3;116(49):24551-24561. PMC6900528, F6
Pathway figure: The proposed pathway of IPs synthesis
